Pathway figure: Impact of cellobiose on central carbon metabolism, amino acid biosynthesis and thiamine biosynthesis of Saccharomyces cerevisiae
Paper: Leveraging transcription factors to speed cellobiose fermentation by Saccharomyces cerevisiae. Yuping Lin, et al. Biotechnol Biofuels. 2014;7:126. PMC4243952, F2
Automatic matches of the figure's words to Homo sapiens gene names (unchecked): CYC1, NDE1, COX5B, MDH1, ACO1, ACO2, IDH1, IDH2, GPD1, GPD2, CDT1, ARG2, AAT1, AAT2, GLG1, FBP1, ARG1, TAL1, TPI1, PGK1, ENO2, ENO1, PCK1, SQSTM1, PDX1, PDA1, MDH2, ADO

Caption: Impact of cellobiose on central carbon metabolism, amino acid biosynthesis and thiamine biosynthesis of Saccharomyces cerevisiae . (A) Genes involved in mitochondrial function, including the tricarboxylic acid (TCA) cycle, electron transport chain, and oxidative phosphorylation are shown. (B) Genes involved in amino acid and thiamine biosynthesis. (C) Genes involved in sugar transport, glycolysis and fermentation, the pentose phosphate pathway, gluconeogenesis, storage of carbohydrates (trehalose and glycogen), and the glyoxylate cycle. (A–C) Only genes with significantly different expression when comparing cellobiose-grown versus glucose-grown cells are shown (color-coded boxes), including the fold change on cellobiose (C8) versus glucose (G8). Transcription levels that significantly increased or decreased on cellobiose in contrast to glucose (absolute fold changes ≥2.0, P ≤ 0.001) are shown in green and red boxes, respectively.
